Curated chemical-gene interactions, Comparative Toxicogenomics Database
Organism: Danio rerio

The compound results in increased expression of mRNA:
- agr2, tek, vegfaa (PMID 35830948)

The compound results in decreased expression of mRNA:
- kdrl (PMID 35830948)

Compound: Lapatinib (MeSH D000077341)
